GRXCR2: pathway-derived functional interactions
Reactome functional interaction network. Organism: Homo sapiens.

- GRXCR2 is acted on by [activation] OTOG, OTOGL, STRC.
- GRXCR2 is functionally linked, without direction, to [same complex] CAPZA1, CAPZA2, CAPZB, CASK, CDH23, CIB2, CLIC5, EPB41L1, EPB41L3, EPS8, EPS8L2, ESPN, ESPNL, EZR, FSCN2, GRXCR1, GSN, LHFPL5, MPP1, MSN, MYH9, MYO15A, MYO1C, MYO3A, MYO3B, MYO7A, PCDH15, PJVK, PLS1, RDX, RIPOR2, SPTAN1, SPTBN1, TMC1, TMC2, TMIE, TPRN, TRIOBP, TWF1, TWF2, USH1C, USH1G, WHRN, XIRP2.